EC 3.1.3.4, phosphatidate phosphatase (SABIO-RK enzyme)
Other names: diacylglycerol-3-phosphate phosphohydrolase; phosphatic acid phosphatase; acid phosphatidyl phosphatase; phosphatic acid phosphohydrolase; PAP, Lipin
Class: Hydrolases > Acting on ester bonds > Phosphoric monoester hydrolases

Reactions measured:
- H2O + 1,2-Diacyl-sn-glycerol 3-phosphate <-> Phosphate + 1,2-Diacyl-sn-glycerol
- H2O + Sphinganine 1-phosphate <-> Phosphate + Sphinganine
- H2O + Sphingosine 1-phosphate <-> Phosphate + Sphingosine
- H2O + Ceramide 1-phosphate <-> Phosphate + N-Acylsphingosine
- H2O + Dioctanoyl phosphatidic acid <-> Phosphate + sn-1,2-Dioctanoylglycerol
- H2O + 1-Oleoyl-lysophosphatidate <-> Phosphate + sn-1-Monooleoylglycerol